# L-cysteine zwitterion
Type: small molecule
Organism: Homo sapiens
Identifier: CHEBI:35235

Curated causal relations that act on it:
1. CTH (Cystathionine gamma-lyase) up-regulates the quantity of L-cysteine zwitterion (small molecule) by chemical modification.
  Evidence (PMID 19961860; Homo sapiens, kidney, liver, vascular cell): the role of CSE in this reaction pathway is to convert l-cystathionine into l-cysteine whilst generating α-ketobutyrate and ammonia (Fig. 1). The reaction proceeds via an α,γ-elimination mechanism where the C–γ–S bond of l-cystathionine is specifically cleaved to yield l-cysteine.12 Defects in this metabolic pathway are associated with cystathioninuria, l-cysteine deficiency and subsequent impairment of glutathione metabolism, as well as higher plasma homocysteine concentrations.13, 14, 15, 16, 17 Besides its role in the conversion of l-cystathionine into l-cysteine, studies have also shown that CSE can utilize l-cysteine as a substrate for producing H2S via an α,β-elimination reaction (Fig. 1).18, 19, 20 However, to date, no reports have clearly demonstrated the residues that affect CSE-mediated H2S production.
2. L-cystathionine dizwitterion (small molecule) up-regulates the quantity of L-cysteine zwitterion (small molecule) as its precursor.
  Evidence (PMID 19961860; Homo sapiens, kidney, liver, vascular cell): the role of CSE in this reaction pathway is to convert l-cystathionine into l-cysteine whilst generating α-ketobutyrate and ammonia (Fig. 1). The reaction proceeds via an α,γ-elimination mechanism where the C–γ–S bond of l-cystathionine is specifically cleaved to yield l-cysteine.12 Defects in this metabolic pathway are associated with cystathioninuria, l-cysteine deficiency and subsequent impairment of glutathione metabolism, as well as higher plasma homocysteine concentrations.13, 14, 15, 16, 17 Besides its role in the conversion of l-cystathionine into l-cysteine, studies have also shown that CSE can utilize l-cysteine as a substrate for producing H2S via an α,β-elimination reaction (Fig. 1).18, 19, 20 However, to date, no reports have clearly demonstrated the residues that affect CSE-mediated H2S production.
3. CTH (Cystathionine gamma-lyase) down-regulates the quantity of L-cysteine zwitterion (small molecule) by chemical modification.
  Evidence (PMID 19961860; Homo sapiens, kidney, liver, vascular cell): the role of CSE in this reaction pathway is to convert l-cystathionine into l-cysteine whilst generating α-ketobutyrate and ammonia (Fig. 1). The reaction proceeds via an α,γ-elimination mechanism where the C–γ–S bond of l-cystathionine is specifically cleaved to yield l-cysteine.12 Defects in this metabolic pathway are associated with cystathioninuria, l-cysteine deficiency and subsequent impairment of glutathione metabolism, as well as higher plasma homocysteine concentrations.13, 14, 15, 16, 17 Besides its role in the conversion of l-cystathionine into l-cysteine, studies have also shown that CSE can utilize l-cysteine as a substrate for producing H2S via an α,β-elimination reaction (Fig. 1).18, 19, 20 However, to date, no reports have clearly demonstrated the residues that affect CSE-mediated H2S production.